FOXK2 transcription factor and its roles in tumorigenesis (Review)
FOXK2 transcription factor and its roles in tumorigenesis (Review). Zhaojun Wang, et al. Oncol Lett. 2022 Dec;24(6):461. PMC9650603, F2

Protein interactions serve an important role in the loss or gain of FOXKs function. (A) FOXK2, as an important component of transcription co-inhibitory complex or transcription activation complex, inhibits or activates its target genes. (B) As a novel G/T mismatch DNA binding protein, FOXK2 serves an important role in determining the future of G/T mismatch DNA. (C) FOXK2 can bind to E1A and E6 viral proteins as a tumor suppressor protein. (D) FOXK2 acts as ERα and BARD1 scaffold protein and negatively regulates the expression of ERα and target genes. (E) FOXK2 interacts with DVL as a transfer protein and promotes nuclear translocation of DVL, which in turn activates the Wnt signaling pathway. FOXKs, Forkhead box K; ERα, estrogen receptor α; BARD1, BRCA1-associated RING domain protein 1.

Candidate Homo sapiens genes, from OCR of the figure and alias matching: FOS, JUN, FOXK2, SIN3A, TET1, BAP1, HDAC2, SAP30, BARD1, CTNNB1
Candidate Mus musculus genes, from OCR of the figure and alias matching: Fos, Jun, Foxk2, Sin3a, Tet1, Bap1, Hdac2, Sap30, Bard1, Ctnnb1
